Text mining of the figure suggests these Homo sapiens genes: CD4, FOXO1, NDUFA13

Caption: Liver IRI affects the balance of Th17/Treg cells by inhibiting the expression of FOXO1, and the increase of Th17 cells has the ability to induce HCC recurrence through EMT program, cancer stemness pathway, the formation of premetastatic microenvironment and angiogenesis.
Paper: FOXO1 regulates Th17 cell-mediated hepatocellular carcinoma recurrence after hepatic ischemia-reperfusion injury. Haozhen Ren, et al. Cell Death Dis. 2023 Jun;14(6):367. PMC10276824, GA
Pathway figure: FOXO1 regulates Th17 cell-mediated hepatocellular carcinoma recurrence after hepatic ischemia-reperfusion injury
